# saruparib
Type: synthetic organic

Targets:
- poly(ADP-ribose) polymerase 1 [PARP1] (inhibitor, inhibition, selective; pIC50 8.4; human)
- poly(ADP-ribose) polymerase 2 [PARP2] (inhibitor, inhibition; pIC50 5.8; human)